A KEGG ortholog group

## Functional classification
  KEGG Orthology (KO) > Not Included in Pathway or Brite > Unclassified: metabolism > Enzymes with EC numbers

Name of this ortholog: sulfotransferase
KEGG ortholog K01025
Symbol: SULT1
EC: 2.8.2.-

## Genes in model organisms
  Homo sapiens (human): SULT1C4, SULT1B1, SULT1C3, SULT1C2
  Mus musculus (house mouse): Sult1c1, Sult1d1, Sult1b1, Sult1c2
  Rattus norvegicus (rat): 120093086, 120094625, 134480324, Sult1c2, Sult1c2a, Sult1c2al1, Sult1d1, Sult1b1, Sult1c3
  Danio rerio (zebrafish): sult1st7, sult1st9, sult1st8, sult1st1, sult1st3, sult1st4, sult1st6, sult1st5, sult1st2

## References
  Fujita K et al. Molecular cloning and characterization of rat ST1B1 and human ST1B2 cDNAs, encoding thyroid hormone sulfotransferases. J Biochem 122:1052-61 (1997) PMID:9443824
  Tamura HO et al. Molecular cloning and expression of a cDNA encoding an olfactory-specific mouse phenol sulphotransferase. Biochem J 331 ( Pt 3):953-8 (1998) PMID:9560327
  Sakakibara Y et al. Molecular cloning, expression, and functional characterization of novel mouse sulfotransferases. Biochem Biophys Res Commun 247:681-6 (1998) PMID:9647753
